IL7: pathway-derived functional interactions
Reactome functional interaction network. Organism: Homo sapiens.

- IL7 is acted on by [expression control] BCL11A, EP300, HDAC2, JUN, NANOG, POU5F1, SP1.
- IL7 is functionally linked, without direction, to [same complex, shared input] HGF, IL2RG, IL7R, IRS1, IRS2, JAK1, JAK3, STAT5A, STAT5B.